# adenosylhomocysteinase
KEGG ortholog K01251
Symbol: AHCY, ahcY
EC: 3.13.2.1

Reactions catalysed:
S-Adenosyl-L-homocysteine + H2O <=> Adenosine + L-Homocysteine (R00192)

Pathways:
Cysteine and methionine metabolism (map00270)
One carbon pool by folate (map00670)
Metabolic pathways (map01100)

Modules:
Methionine degradation (M00035)

Diseases:
Hypermethioninemia (H00184)

Functional classification:
KEGG Orthology (KO) > Brite Hierarchies > Protein families: metabolism > Protein phosphatases and associated proteins
KEGG Orthology (KO) > Brite Hierarchies > Protein families: signaling and cellular processes > Exosome
Enzymes > 3. Hydrolases > 3.13  Acting on carbon-sulfur bonds > 3.13.2  Thioether and trialkylsulfonium hydrolases > 3.13.2.1  adenosylhomocysteinase
Protein phosphatases and associated proteins > Protein serine/threonine phosphatases > Phosphoprotein phosphatases (PPPs) > Protein phosphatase-1 > PP1-interacting proteins (PIPs)
Exosome > Exosomal proteins > Exosomal proteins of other body fluids (saliva and urine)

Genes in model organisms:
Homo sapiens (human): AHCYL1, AHCY, AHCYL2
Mus musculus (house mouse): Ahcyl, Ahcyl1, Ahcy, Ahcyl2
Drosophila melanogaster (fruit fly): Ahcy, AhcyL2, AhcyL1
Caenorhabditis elegans (nematode): ahcy-1
Saccharomyces cerevisiae (budding yeast): SAH1
Arabidopsis thaliana (thale cress): SAHH2, HOG1
Rattus norvegicus (rat): Ahcy, Ahcyl2, Ahcyl1
Danio rerio (zebrafish): ahcy, ahcyl2b, ahcyl2a, ahcyl1
Schizosaccharomyces pombe (fission yeast): SPOM_SPBC8D2.18C
Oryza sativa japonica (Japanese rice): 4350455
Mycobacterium tuberculosis H37Rv: sahH
Pseudomonas aeruginosa PAO1: sahH
Synechocystis sp. PCC 6803: ahcY

Cross-references:
COG: COG0499
GO: 0004013

References:
Ando H et al. IRBIT, a novel inositol 1,4,5-trisphosphate (IP3) receptor-binding protein, is released from the IP3 receptor upon IP3 binding to the receptor. J Biol Chem 278:10602-12 (2003) doi:10.1074/jbc.M210119200
